Curated chemical-gene interactions, Comparative Toxicogenomics Database
Organism: Homo sapiens

Interactions in context:
- the compound binds to and results in decreased activity of KIF11 protein (PMID 21344920)

Effects on cell and tissue processes:
- the compound results in increased apoptotic process, in HeLa Cells (PMID 21344920)
- the compound results in increased negative regulation of mitotic cell cycle, in HeLa Cells (PMID 21344920)

Compound: 3-tritylthio-L-alanine (MeSH C003724)
